MNXR197476: reaction in the MetaNetX namespace

Reaction: S-adenosyl-L-homocysteine (MNXM1102167) + H(+) (MNXM1) + precorrin-8X (MNXM728587) = S-adenosyl-L-methionine (MNXM1363767) + precorrin-7 (MNXM1372592)
Mass and charge balanced.

The same reaction in each source database:
- ModelSEED rxn42977: S-Adenosyl-L-methionine + precorrin-7 = S-Adenosyl-homocysteine + 2 H+ + Precorrin 8
